Organism: Homo sapiens
Type: enzyme
EC: 2.7.1.12
General function: Involved in shikimate kinase activity
Domains: SKI (PF01202)

## Pathways
D-gluconate degradation

## Associated metabolites
Gluconic acid; Adenosine triphosphate; ADP; 6-Phosphogluconic acid

## Gene Ontology
Biological process: D-gluconate catabolic process
Cellular component: cytoplasm
Function: shikimate kinase activity; binding; catalytic activity; transferase activity; transferase activity, transferring phosphorus-containing groups; kinase activity; purine nucleoside binding; atp binding; adenyl ribonucleotide binding; nucleoside binding; adenyl nucleotide binding
Molecular function: shikimate kinase activity; gluconokinase activity; ATP binding
Process: metabolic process; carbohydrate metabolic process; primary metabolic process

## References
PMID 15489334, PMID 15164053, PMID 16015647

Protein: Probable gluconokinase (gene IDNK, UniProt Q5T6J7, HMDBP09217, locus 9q21.32); also called Gluconate kinase